Organism: Homo sapiens
Source: CORUM
Cell line: HEK 293T cells
Purification: fluorescent resonance energy transfer
Reference: PMID 19171671

Subunits (2):
- DRD2 (dopamine receptor D2): D(2) dopamine receptor
- DRD5 (dopamine receptor D5): D(1B) dopamine receptor

Complex: DRD2-DRD5 complex
Coactivation of D5 and D2 receptors within the D5-D2 hetero-oligomers activated a calcium signal. Unlike what is observed for D1 receptors, which activate extensive calcium mobilization only within a complex with the D2 receptors, a robust calcium signal was triggered by D5 receptors expressed alone. Hetero-oligomerization with the D2 receptor attenuated the ability of the D5 receptor to trigger a calcium signal. The D5 and D5-D2-associated calcium signals were G(q/11) protein-linked and phospholipase C-mediated but were also critically dependent on the influx of extracellular calcium through store-operated calcium channels, unlike the calcium release triggered by D1-D2 heterooligomers (PMID: 19171671).
Functions: G protein-coupled receptor signaling pathway; phospholipase C-activating G protein-coupled receptor signaling pathway; G protein-coupled dopamine receptor signaling pathway; calcium-mediated signaling; calcium ion homeostasis; phospholipase C-activating dopamine receptor signaling pathway
